1-hexadecanoyl-sn-glycero-3-phosphate + (9Z)-hexadecenoyl-CoA = 1-hexadecanoyl-2-[(9Z)-hexadec-9-enoyl]-sn-glycero-3-phosphate + CoA
Rhea reaction RHEA:37223

Left side:
- 1-hexadecanoyl-sn-glycero-3-phosphate [1-palmitoyl-sn-glycerol 3-phosphate(2−)]: CHEBI:57518; formula C19H37O7P, charge -2; SMILES CCCCCCCCCCCCCCCC(=O)OC[C@@H](O)COP(=O)([O-])[O-]
- (9Z)-hexadecenoyl-CoA [palmitoleoyl-CoA(4−)]: CHEBI:61540; formula C37H60N7O17P3S, charge -4; SMILES CCCCCC/C=C\CCCCCCCC(=O)SCCNC(=O)CCNC(=O)[C@H](O)C(C)(C)COP(=O)([O-])OP(=O)([O-])OC[C@H]1O[C@@H](n2cnc3c(N)ncnc32)[C@H](O)[C@@H]1OP(=O)([O-])[O-]
Right side:
- 1-hexadecanoyl-2-[(9Z)-hexadec-9-enoyl]-sn-glycero-3-phosphate [1-hexadecanoyl-2-[(9Z)-hexadec-9-enoyl]-sn-glycero-3-phosphate(2−)]: CHEBI:73998; formula C35H65O8P, charge -2; SMILES CCCCCC/C=C\CCCCCCCC(=O)O[C@H](COC(=O)CCCCCCCCCCCCCCC)COP(=O)([O-])[O-]
- CoA [coenzyme A(4−)]: CHEBI:57287; formula C21H32N7O16P3S, charge -4; SMILES CC(C)(COP(=O)([O-])OP(=O)([O-])OC[C@H]1O[C@@H](n2cnc3c(N)ncnc32)[C@H](O)[C@@H]1OP(=O)([O-])[O-])[C@@H](O)C(=O)NCCC(=O)NCCS
Reaction SMILES (left to right): CCCCCCCCCCCCCCCC(=O)OC[C@@H](O)COP(=O)([O-])[O-].CCCCCC/C=C\CCCCCCCC(=O)SCCNC(=O)CCNC(=O)[C@H](O)C(C)(C)COP(=O)([O-])OP(=O)([O-])OC[C@H]1O[C@@H](N2C=NC3=C2N=CN=C3N)[C@H](O)[C@@H]1OP(=O)([O-])[O-]>>[H][C@@](COC(=O)CCCCCCCCCCCCCCC)(COP(=O)([O-])[O-])OC(=O)CCCCCCC/C=C\CCCCCC.CC(C)(COP(=O)([O-])OP(=O)([O-])OC[C@H]1O[C@@H](N2C=NC3=C2N=CN=C3N)[C@H](O)[C@@H]1OP(=O)([O-])[O-])[C@@H](O)C(=O)NCCC(=O)NCCS
Status: approved, chemically balanced.
Gene Ontology function: GO:0003841 1-acylglycerol-3-phosphate O-acyltransferase activity
Specific form of: a 1-acyl-sn-glycero-3-phosphate + an acyl-CoA = a 1,2-diacyl-sn-glycero-3-phosphate + CoA (RHEA:19709)

Enzymes curated in Swiss-Prot (3 proteins, 3 organisms):
- Homo sapiens (Human): MBOAT2, Membrane-bound glycerophospholipid O-acyltransferase 2 (Q6ZWT7; physiological direction left-to-right; experimental; PMID:18772128)
- Gallus gallus (Chicken): mboat2, Membrane-bound glycerophospholipid O-acyltransferase 2 (Q5ZKL6; physiological direction left-to-right; by similarity)
- Rattus norvegicus (Rat): Mboat2, Membrane-bound glycerophospholipid O-acyltransferase 2 (Q3T1J2; physiological direction left-to-right; by similarity)

Literature: PMID:18772128
